Organism: Homo sapiens
Source: CORUM
Cell line: HeLa cells, T-47D cells
Purification: affinity chromatography technology
Reference: PMID 21444724

Subunits (3):
- IRF2BP2 (interferon regulatory factor 2 binding protein 2): Interferon regulatory factor 2-binding protein 2
- IRF2BPL (interferon regulatory factor 2 binding protein like): Probable E3 ubiquitin-protein ligase IRF2BPL
- IRF2BP1 (interferon regulatory factor 2 binding protein 1): Interferon regulatory factor 2-binding protein 1

Complex: IRF2BP2-IRF2BP1-IRF2BPL complex
The authors identified FASTKD2 (Fas-activated serine-threonine kinase domain 2) as a target gene of the DIF-1 complex in breast cancer cells. The DIF-1-BP1-EAP1 complex binds to and selectively represses the FASTKD2 gene in breast cancer cells. FASTKD2 is proapoptotic.All the breast cancer cell lines that have been studied (whether estrogen receptor positive or negative) undergo apoptosis when DIF-1 is knocked down or inactivated bythe binding of NRIF3/DD1.
Synonyms: DIF-1-BP1-EAP1 complex, DIF-1 complex
Functions: regulation of apoptotic process; negative regulation of DNA-templated transcription
